Pathway figure: N-Arachidonoyl Dopamine: A Novel Endocannabinoid and Endovanilloid with Widespread Physiological and Pharmacological Activities
Paper: N-Arachidonoyl Dopamine: A Novel Endocannabinoid and Endovanilloid with Widespread Physiological and Pharmacological Activities. Urszula Grabiec, et al. Cannabis Cannabinoid Res. 2017;2(1):183-196. PMC5627668, F1
Text mining of the figure suggests these Homo sapiens genes: TH, FAAH, TRPV1, COMT

Caption: Potential synthesis and degradation pathways of NADA, including its targets. The first proposed pathway involves N-arachidonoyl tyrosine, which can be metabolized by tyrosine hydroxylase (TH) to N-arachidonoyl DOPA and by l-amino acid decarboxylase (AADC) to NADA. The second pathway describes the formation of NADA from arachidonic acid and dopamine by FAAH. Three different ways of NADA inactivation were postulated: catechol-O-methyl-transferase (COMT) mediated its transformation to an O-methyl derivate, fatty acid amide hydrolase (FAAH) hydrolases NADA to arachidonic acid, and dopamine and cytochrome P450 (CYP450) pathway metabolizes NADA to omega hydroxylated metabolites (HETE-dopamine). Main targets of NADA, among others, are CB1 and TRPV1 receptors mainly located on central neurons and DRGs, intracellular enzymes, and transcription factors. CB, cannabinoid; NADA, N-arachidonoyl dopamine; TRPV, transient receptor potential vanilloid.
